Organism: Bos taurus
Type: enzyme
EC: 3.1.4.11
General function: Involved in calcium ion binding
Specific function: Mediates the production of the second messenger molecules diacylglycerol (DAG) and inositol 1,4,5-trisphosphate (IP3). Plays an important role in the regulation of intracellular signaling cascades. Becomes activated in response to ligand-mediated activation of receptor-type tyrosine kinases, such as PDGFRA, PDGFRB, FGFR1, FGFR2, FGFR3 and FGFR4. Plays a role in actin reorganization and cell migration (By similarity).

Associated metabolites:
L-Arginine; Inositol 1,4,5-trisphosphate

Pathways:
BCR Signaling Pathway (SMP0120940); CXCR4 Signaling Pathway (SMP0120933); EGF Signalling Pathway (SMP0120924); EPO Signaling Pathway (SMP0120938); Fc Epsilon Receptor I Signaling in Mast Cells (SMP0108186); Growth Hormone Signaling Pathway (SMP0120923); Ion Channel and Phorbal Esters Signaling Pathway (SMP0120945); Phospholipase C Signaling Pathway (SMP0100480); Phospholipase C Signaling Pathway (SMP0108209); T Cell Receptor Signaling Pathway (SMP0120935)

Protein: 1-phosphatidylinositol-4,5-bisphosphate phosphodiesterase gamma-1 (gene PLCG1, UniProt P08487, BMDBP00076)